RHEA:62368: Fe(2+)(out) + 2 hydrogencarbonate(out) = Fe(2+)(in) + 2 hydrogencarbonate(in)

Left side:
- Fe(2+) [iron(2+)] (outside): CHEBI:29033; formula Fe, charge 2; SMILES [Fe+2]
- 2 x hydrogencarbonate (outside): CHEBI:17544; formula CHO3, charge -1; SMILES O=C([O-])O
Right side:
- Fe(2+) [iron(2+)] (inside): CHEBI:29033; formula Fe, charge 2; SMILES [Fe+2]
- 2 x hydrogencarbonate (inside): CHEBI:17544; formula CHO3, charge -1; SMILES O=C([O-])O
Reaction SMILES (left to right): [Fe+2].O=C([O-])O.O=C([O-])O>>[Fe+2].O=C([O-])O.O=C([O-])O
Status: approved, transport across a membrane, chemically balanced.

Enzymes curated in Swiss-Prot (9 proteins, 7 organisms):
- Mus musculus (Mouse): Slc39a14, Metal cation symporter ZIP14 (Q75N73; physiological direction left-to-right; experimental; PMID:16950869, PMID:21653899); Slc39a8, Metal cation symporter ZIP8 (Q91W10; curator inference; PMID:22898811)
- Bos taurus (Bovine): SLC39A14, Metal cation symporter ZIP14 (A5D7L5; physiological direction left-to-right; by similarity)
- Danio rerio (Zebrafish) (Brachydanio rerio): slc39a14, Metal cation symporter ZIP14 (A0A0G2KQY6; physiological direction left-to-right; by similarity)
- Homo sapiens (Human): SLC39A14, Metal cation symporter ZIP14 (Q15043; physiological direction left-to-right; by similarity); SLC39A8, Metal cation symporter ZIP8 (Q9C0K1; curator inference; PMID:22898811)
- Pongo abelii (Sumatran orangutan) (Pongo pygmaeus abelii): SLC39A14, Metal cation symporter ZIP14 (Q5RAB7; physiological direction left-to-right; by similarity)
- Rattus norvegicus (Rat): Slc39a8, Metal cation symporter ZIP8 (Q5FVQ0; curator inference; PMID:22898811)
- Xenopus tropicalis (Western clawed frog) (Silurana tropicalis): slc39a14, Metal cation symporter ZIP14 (A4IGY6; physiological direction left-to-right; by similarity)

Literature: PMID:21653899, PMID:22898811
